Category: 2-oxoacid dehydrogenase
Organism: Homo sapiens
Source: UniProt family, family

Members (4):
1. DBT, DLAT, DLST, PDHX